Ligand: Lar
Organism: Drosophila melanogaster
Protein name: Tyrosine-protein phosphatase Lar

Receptors in cell-cell communication lists:
- Lar (Tyrosine-protein phosphatase Lar): listed by FlyPhoneDB2; other; high rank; annotation
- Sdc (Syndecan): listed by FlyPhoneDB2; other; high rank; annotation
- dlp: listed by FlyPhoneDB2; other; high rank; annotation